Organism: Homo sapiens

Subunits:
Endoribonuclease Dicer (DICER1, UniProt Q9UPY3), EC 3.1.26.3. Double-stranded RNA (dsRNA) endoribonuclease playing a central role in short dsRNA-mediated post-transcriptional gene silencing. Cleaves naturally occurring long dsRNAs and short hairpin pre-microRNAs (miRNA) into fragments of twenty-one to twenty-three nucleotides with 3' overhang of two nucleotides, producing respectively short interfering RNAs (siRNA) and mature microRNAs. SiRNAs and miRNAs serve as guide to direct the RNA-induced silencing complex (RISC) to complementary RNAs to degrade them or prevent their translation. Gene silencing mediated by siRNAs, also called RNA interference, controls the elimination of transcripts from mobile and repetitive DNA elements of the genome but also the degradation of exogenous RNA of viral origin for instance. The miRNA pathway on the other side is a mean to specifically regulate the expression of target genes.
Protein argonaute-2 (AGO2, UniProt Q9UKV8), EC 3.1.26.n2. Required for RNA-mediated gene silencing (RNAi) by the RNA-induced silencing complex (RISC). The 'minimal RISC' appears to include AGO2 bound to a short guide RNA such as a microRNA (miRNA) or short interfering RNA (siRNA). These guide RNAs direct RISC to complementary mRNAs that are targets for RISC-mediated gene silencing. The precise mechanism of gene silencing depends on the degree of complementarity between the miRNA or siRNA and its target. Binding of RISC to a perfectly complementary mRNA generally results in silencing due to endonucleolytic cleavage of the mRNA specifically by AGO2. Binding of RISC to a partially complementary mRNA results in silencing through inhibition of translation, and this is independent of endonuclease activity. May inhibit translation initiation by binding to the 7-methylguanosine cap, thereby preventing the recruitment of the translation initiation factor eIF4-E. May also inhibit translation initiation via interaction with EIF6, which itself binds to the 60S ribosomal subunit and prevents its association with the 40S ribosomal subunit. The inhibition of translational initiation leads to the accumulation of the affected mRNA in cytoplasmic processing bodies (P-bodies), where mRNA degradation may subsequently occur. In some cases RISC-mediated translational repression is also observed for miRNAs that perfectly match the 3' untranslated region (3'-UTR). Can also up-regulate the translation of specific mRNAs under certain growth conditions. Binds to the AU element of the 3'-UTR of the TNF (TNF-alpha) mRNA and up-regulates translation under conditions of serum starvation. Also required for transcriptional gene silencing (TGS), in which short RNAs known as antigene RNAs or agRNAs direct the transcriptional repression of complementary promoter regions.
Eukaryotic translation initiation factor 6 (EIF6, UniProt P56537). Binds to the 60S ribosomal subunit and prevents its association with the 40S ribosomal subunit to form the 80S initiation complex in the cytoplasm. May behave as a stimulatory translation initiation factor downstream insulin/growth factors. Is also involved in ribosome biogenesis. Associates with pre-60S subunits in the nucleus and is involved in its nuclear export. Cytoplasmic release of TIF6 from 60S subunits and nuclear relocalization is promoted by a RACK1 (GNB2L1)-dependent protein kinase C activity.
Putative helicase MOV-10 (MOV10, UniProt Q9HCE1), EC 3.6.4.13. Probable RNA helicase. Required for RNA-mediated gene silencing by the RNA-induced silencing complex (RISC). Required for both miRNA-mediated translational repression and miRNA-mediated cleavage of complementary mRNAs by RISC. Also required for RNA-directed transcription and replication of the human hepatitis delta virus (HDV). Interacts with small capped HDV RNAs derived from genomic hairpin structures that mark the initiation sites of RNA-dependent HDV RNA transcription.
60S ribosomal protein L7a (RPL7A, UniProt P62424)
RISC-loading complex subunit TARBP2 (TARBP2, UniProt Q15633). Required for formation of the RNA induced silencing complex (RISC). Component of the RISC loading complex (RLC), also known as the micro-RNA (miRNA) loading complex (miRLC), which is composed of DICER1, AGO2 and TARBP2. Within the RLC/miRLC, DICER1 and TARBP2 are required to process precursor miRNAs (pre-miRNAs) to mature miRNAs and then load them onto AGO2. AGO2 bound to the mature miRNA constitutes the minimal RISC and may subsequently dissociate from DICER1 and TARBP2. May also play a role in the production of short interfering RNAs (siRNAs) from double-stranded RNA (dsRNA) by DICER1. Binds to the HIV-1 TAR RNA which is located in the long terminal repeat (LTR) of HIV-1, and stimulates translation of TAR-containing RNAs. This is achieved in part at least by binding to and inhibiting EIF2AK2/PKR, thereby reducing phosphorylation and inhibition of EIF2S1/eIF-2-alpha. May also promote translation of TAR-containing RNAs independently of EIF2AK2/PKR.

Enzyme or complex: TRBP containing complex (DICER, TRBP, AGO2, RPL7A, EIF6, MOV10)